Kinetic measurements of one enzymatic reaction
Bos taurus: Serine endopeptidases (EC 3.4.21), BDMD1 (P80219). Source: Duodenase, a new serine protease of unusual specificity from bovine duodenal mucosa. Purification and properties (PMID 7867648).
  - forward direction; tissue duodenum mucosa; rate law Michaelis-Menten; pH 8, 37 °C; kcat/Km(alpha-N-Benzyloxycarbonyl-Ala-Ala-Ile-Arg-Arg-4-nitroanilide) 357 M^-1 s^-1, kcat 0.1 s^-1, Km(alpha-N-Benzyloxycarbonyl-Ala-Ala-Ile-Arg-Arg-4-nitroanilide) 0.00028 M, concentration(unknown compound) 7e-08 to 3e-07 M

Reaction: H2O + alpha-N-Benzyloxycarbonyl-Ala-Ala-Ile-Arg-Arg-4-nitroanilide <-> 4-Nitroaniline + alpha-N-Benzyloxycarbonyl-Ala-Ala-Ile-Arg-Arg (SABIO-RK)